Zymosterol biosynthesis in Candida glabrata (strain ATCC 2001 / BCRC 20586 / JCM 3761 / NBRC 0622 / NRRL Y-65 / CBS 138) (Yeast) (Nakaseomyces glabratus)

Class: Steroid biosynthesis

Sub-pathway: zymosterol from lanosterol
Step 1 of 6: Lanosterol 14-alpha demethylase, gene ERG11 (CAGL0E04334g), UniProt P50859, EC 1.14.14.154
  a 14alpha-methyl steroid + 3 reduced [NADPH--hemoprotein reductase] + 3 O2 => a Delta(14) steroid + formate + 3 oxidized [NADPH--hemoprotein reductase] + 4 H2O + 4 H(+) [RHEA:54028]
  a 14alpha-methyl steroid + reduced [NADPH--hemoprotein reductase] + O2 => a 14alpha-hydroxymethyl steroid + oxidized [NADPH--hemoprotein reductase] + H2O + H(+) [RHEA:68060]
  a 14alpha-hydroxymethyl steroid + reduced [NADPH--hemoprotein reductase] + O2 => a 14alpha-formyl steroid + oxidized [NADPH--hemoprotein reductase] + 2 H2O + H(+) [RHEA:68064]
  a 14alpha-formyl steroid + reduced [NADPH--hemoprotein reductase] + O2 => a Delta(14) steroid + formate + oxidized [NADPH--hemoprotein reductase] + H2O + 2 H(+) [RHEA:68068]
  lanosterol + 3 reduced [NADPH--hemoprotein reductase] + 3 O2 => 4,4-dimethyl-5alpha-cholesta-8,14,24-trien-3beta-ol + formate + 3 oxidized [NADPH--hemoprotein reductase] + 4 H2O + 4 H(+) [RHEA:25286]
  lanosterol + reduced [NADPH--hemoprotein reductase] + O2 => 32-hydroxylanosterol + oxidized [NADPH--hemoprotein reductase] + H2O + H(+) [RHEA:75103]
  32-hydroxylanosterol + reduced [NADPH--hemoprotein reductase] + O2 => 32-oxolanosterol + oxidized [NADPH--hemoprotein reductase] + 2 H2O + H(+) [RHEA:75107]
  32-oxolanosterol + reduced [NADPH--hemoprotein reductase] + O2 => 4,4-dimethyl-5alpha-cholesta-8,14,24-trien-3beta-ol + formate + oxidized [NADPH--hemoprotein reductase] + H2O + 2 H(+) [RHEA:75111]
  eburicol + 3 reduced [NADPH--hemoprotein reductase] + 3 O2 => 14-demethyleburicol + formate + 3 oxidized [NADPH--hemoprotein reductase] + 4 H2O + 4 H(+) [RHEA:75439]
  eburicol + reduced [NADPH--hemoprotein reductase] + O2 => 32-hydroxyeburicol + oxidized [NADPH--hemoprotein reductase] + H2O + H(+) [RHEA:75427]
  32-hydroxyeburicol + reduced [NADPH--hemoprotein reductase] + O2 => 32-oxoeburicol + oxidized [NADPH--hemoprotein reductase] + 2 H2O + H(+) [RHEA:75431]
  32-oxoeburicol + reduced [NADPH--hemoprotein reductase] + O2 => 14-demethyleburicol + formate + oxidized [NADPH--hemoprotein reductase] + H2O + 2 H(+) [RHEA:75435]
  Cofactors: heme
  Location: Membrane
Step 5 of 6: 3-keto-steroid reductase, gene ERG27 (CAGL0M11506g), UniProt Q6FIV3, EC 1.1.1.270
  a 3beta-hydroxysteroid + NADP(+) = a 3-oxosteroid + NADPH + H(+) [RHEA:34787]
  Function: Responsible for the reduction of the keto group on the C-3 of sterols.
